MNXR192471: reaction in the MetaNetX namespace

Reaction: S-adenosyl-L-homocysteine + 5'-deoxyadenosine + Oxidized-flavodoxins + 8-methylmenaquinone-6 + L-methionine = Reduced-flavodoxins + 2 S-adenosyl-L-methionine + menaquinone-6
Not balanced or not checked.
Compounds:
- S-adenosyl-L-homocysteine (MNXM1102167; chebi:57856), C14H20N6O5S, charge 0, SMILES NC1=NC=NC2=C1N=CN2[C@@H]1O[C@H](CSCC[C@H]([NH3+])C(=O)[O-])[C@@H](O)[C@H]1O
- 5'-deoxyadenosine (MNXM1103313; chebi:17319), C10H13N5O3, charge 0, SMILES C[C@H]1O[C@@H](N2C=NC3=C2N=CN=C3N)[C@H](O)[C@@H]1O
- Oxidized-flavodoxins (MNXM1105930; seedM:cpd27758)
- 8-methylmenaquinone-6 (MNXM163228; chebi:134356), C42H58O2, charge 0, SMILES CC(C)=CCC/C(C)=C/CC/C(C)=C/CC/C(C)=C/CC/C(C)=C/CC/C(C)=C/CC1=C(C)C(=O)C2=C(C)C=CC=C2C1=O
- L-methionine (MNXM738804; chebi:57844), C5H11NO2S, charge 0, SMILES CSCC[C@H]([NH3+])C(=O)[O-]
- Reduced-flavodoxins (MNXM1107626; seedM:cpd28083)
- S-adenosyl-L-methionine (MNXM1363767; chebi:59789), C15H23N6O5S, charge 1, SMILES C[S+](CC[C@H]([NH3+])C(=O)[O-])C[C@H]1O[C@@H](N2C=NC3=C2N=CN=C3N)[C@H](O)[C@@H]1O
- menaquinone-6 (MNXM727389; metacycM:CPD-9724), C41H56O2, charge 0, SMILES CC(C)=CCC/C(C)=C/CC/C(C)=C/CC/C(C)=C/CC/C(C)=C/CC/C(C)=C/CC1=C(C)C(=O)C2=C(C=CC=C2)C1=O

The same reaction in each source database:
- ModelSEED rxn47748: 2 S-Adenosyl-L-methionine + Menaquinone6 + Reduced-flavodoxins = S-Adenosyl-homocysteine + L-Methionine + 5'-Deoxyadenosine + Oxidized-flavodoxins + 8-methylmenaquinone-6
